mir15a-2 (ZFIN:ZDB-MIRNAG-050103-5)
GO-CAM causal activity model. Organism: Danio rerio.

Annotated activities:
- mir15a-2 acts causally upstream of or within miRNA-mediated post-transcriptional gene silencing [author statement without traceable support: PMID 11679670]
- mir15a-2 has no recorded molecular function [no data found: GO_REF:0000015]
Other statements:
- mir15a-2 has no recorded location [no data found: GO_REF:0000015]